Organism: Homo sapiens
Source: HumanCyc (gene list; steps from MetaCyc)

Reaction steps:
1. S-adenosyl-L-methionine + guanine37 in tRNAPhe => an N1-methylguanine37 in tRNAPhe + S-adenosyl-L-homocysteine + H+ (EC 2.1.1.228)
2. S-adenosyl-L-methionine + an N1-methylguanine37 in tRNAPhe + pyruvate => 4-demethylwyosine37 in tRNAPhe + L-methionine + 5'-deoxyadenosine + CO2 + H2O (EC 4.1.3.44)
3. S-adenosyl-L-methionine + 4-demethylwyosine37 in tRNAPhe => S-methyl-5'-thioadenosine + 7-[(3S)-3-amino-3-carboxypropyl]-4-demethylwyosine37 in tRNAPhe + H+ (EC 2.5.1.114)
4. S-adenosyl-L-methionine + 7-[(3S)-3-amino-3-carboxypropyl]-4-demethylwyosine37 in tRNAPhe => S-adenosyl-L-homocysteine + 7-[(3S)-(3-amino-3-carboxypropyl)]-wyosine37 in tRNAPhe + H+ (EC 2.1.1.282)
5. S-adenosyl-L-methionine + 7-[(3S)-(3-amino-3-carboxypropyl)]-wyosine37 in tRNAPhe => 7-[(3S)-4-methoxy-(3-amino-3-carboxypropyl)]-wyosine37 in tRNAPhe + S-adenosyl-L-homocysteine (EC 2.1.1.290)
6. S-adenosyl-L-methionine + 7-[(3S)-4-methoxy-(3-amino-3-carboxypropyl)]-wyosine37 in tRNAPhe + CO2 => S-adenosyl-L-homocysteine + wybutosine37 in tRNAPhe + 2 H+ (EC 2.3.1.231)

Genes (5): LCMT2, TYW2, TRMT5, TYW1, TYW3

The pathway described above is: wybutosine biosynthesis

Identifier: PWY-7283
Pathway class: Nucleic Acid Processing
Sub-pathways: 7-(3-amino-3-carboxypropyl)-wyosine biosynthesis
Expected taxonomic range: Eukaryota
Key reactions: 7-(3-amino-3-methylcarboxypropyl)-wyosine carboxycarbonylase; 7-(3-amino-3-carboxypropyl)-wyosine methyltransferase
